Protein: MCPH1 (microcephalin 1)
Species: Homo sapiens
Database: PhosphoSitePlus regulatory sites
Protein type: Cell cycle regulation
UniProt: Q8NEM0

Modified sites with a known effect (1):
- S322 phosphorylation: QKQAAGMsQETFEEK | domain Microcephalin | function: molecular association, regulation; phosphorylation | process: signaling pathway regulation | protein binding: TOPBP1 (induced) | note: induces phosphrylation of RFA2, induce ATR signaling | PMID 25301947
